HP1BP3: innate immunity interactions
Curated in InnateDB. Organism: Homo sapiens.

- APP physically associates with HP1BP3 (physical association). protein array, PMID 21832049
- BMI1 physically associates with HP1BP3 (physical association). coimmunoprecipitation, epithelial cell, prostate gland, PMID 24457600
- EEB physically associates with HP1BP3 (physical association). anti bait coimmunoprecipitation, epithelial cell, prostate gland, PMID 24457600
- RNF2 (RING1B) physically associates with HP1BP3 (physical association). anti bait coimmunoprecipitation, epithelial cell, prostate gland, PMID 24457600